Organism: Pseudomonas taetrolens

Sub-pathway: D-alanine from L-alanine
Step 1 of 1: Alanine racemase, gene alr, UniProt B9WZ64, EC 5.1.1.1
  L-alanine = D-alanine [RHEA:20249] PMID:19300994
  Cofactors: pyridoxal 5'-phosphate
  Function: Catalyzes the interconversion of L-alanine and D-alanine. Is highly specific for alanine as substrate. May serve both anabolic and catabolic purposes.
  Evidence for the pathway: by sequence model

Pathway: D-alanine biosynthesis (amino-acid biosynthesis) in Pseudomonas taetrolens.
